Polyol pathway of glucose metabolism
Synthesis and Functional Evaluation of Novel Aldose Reductase Inhibitors Bearing a Spirobenzopyran Scaffold. Maria Digiacomo, et al. Open Med Chem J. 2017;11:9-23. PMC5418920, F1
